Reaction: Pyruvate + ATP + Phosphate <-> Phosphoenolpyruvate + Diphosphate + AMP (SABIO-RK)

Arabidopsis thaliana: pyruvate, phosphate dikinase (EC 2.7.9.1), PPDK (O23404). Source: Functional evolution of C(4) pyruvate, orthophosphate dikinase (PMID 21414960).
  ATP + Pyruvate + Phosphate => Phosphoenolpyruvate + AMP + Diphosphate; cofactor Mg2+; recombinant; 30 °C; Km(Pyruvate) 1.7e-05 M, concentration(Phosphate) 0.0025 M, concentration(Mg2+) 0.008 M, concentration(ATP) 0.001 M, concentration(unknown compound) 2.5e-05 mg/ml
  AMP + Diphosphate + Phosphoenolpyruvate => Pyruvate + ATP + Phosphate; cofactor Mg2+; recombinant; 30 °C; concentration(Mg2+) 0.006 M, concentration(Diphosphate) 0.001 M, concentration(unknown compound) 2.5e-05 mg/ml, concentration(AMP) 0.0005 M, Km(Phosphoenolpyruvate) 0.000292 M
Clostridium symbiosum: pyruvate, phosphate dikinase (EC 2.7.9.1).
  Phosphoenolpyruvate + AMP + Diphosphate => Pyruvate + Phosphate + ATP; rate law Noncompetitive inhibition; pH 6.8, 25 °C; concentration(Phosphoenolpyruvate) 0.001 M, Ki((E)-3-Fluoro-phosphoenolpyruvate) 0.000112 ± 3.2e-05 M, concentration(Diphosphate) 4e-05 M, concentration(AMP) 0.0004 M, concentration(Mg2+) 0.02 M, concentration((E)-3-Fluoro-phosphoenolpyruvate) 0 to 0.000224 M
Clostridium symbiosum: pyruvate, phosphate dikinase (EC 2.7.9.1), ppdK (P22983). Source: Stereospecificity of (E)- and (Z)-phosphoenol-alpha-ketobutyrate with chicken liver phosphoenolpyruvate carboxykinase and related phosphoenolpyruvate-utilizing enzymes (PMID 6277364).
  Phosphoenolpyruvate + AMP + Diphosphate => Pyruvate + Phosphate + ATP; activated by Mg2+; pH 6.8, 25 °C; concentration(AMP) 0.0004 M, concentration(Diphosphate) 4e-05 M, concentration(Mg2+) 0.02 M, Km(Phosphoenolpyruvate) 8.2e-05 M, concentration(Phosphoenolpyruvate) 0 to 0.001 M
Clostridium symbiosum: pyruvate, phosphate dikinase (EC 2.7.9.1), ppdK (P22983). Source: Stereoselectivity of interaction of phosphoenolpyruvate analogues with various phosphoenolpyruvate-utilizing enzymes (PMID 6712918).
  Phosphoenolpyruvate + Diphosphate + AMP => Phosphate + Pyruvate + ATP; activated by Mg2+; pH 6.8, 25 °C; Vmax/Km(Phosphoenolpyruvate) 88.33 s^-1 g^-1, Km(Phosphoenolpyruvate) 0.00036 M, concentration(Mg2+) 0.02 M, concentration(Diphosphate) 4e-05 M, concentration(Phosphoenolpyruvate) 0 to 0.001 M, concentration(AMP) 0.0004 M, Vmax 3.167e-05 katal g^-1
Entamoeba histolytica: pyruvate, phosphate dikinase (EC 2.7.9.1).
  Phosphoenolpyruvate + Diphosphate + AMP => Phosphate + ATP + Pyruvate; rate law Ping Pong Bi Bi; recombinant; pH 6.3, 25 °C; Km(Phosphoenolpyruvate) 2.4e-05 ± 1.2e-05 M, concentration(Phosphoenolpyruvate) 0 to 0.0006 M, concentration(AMP) 0 to 0.0006 M, Km(AMP) 4e-06 ± 1e-06 M, concentration(Diphosphate) 0.001 M, Vmax 6.3e-05 ± 6.667e-07 mol s^-1 g^-1
  Diphosphate + Phosphoenolpyruvate + AMP => Phosphate + ATP + Pyruvate; rate law Noncompetitive product inhibition; recombinant; pH 6.3, 25 °C; Vmax 6.3e-05 ± 6.667e-07 mol s^-1 g^-1, concentration(Diphosphate) 0 to 0.001 M, concentration(Phosphoenolpyruvate) 0.0006 M, Ki(Phosphate) 0.046 ± 0.015 M, concentration(AMP) 0.0006 M, concentration(Phosphate) 0 to 0.04 M, Ki(Phosphate) 0.023 ± 0.008 M, Km(Diphosphate) 6.2e-05 to 0.000126 M
  AMP + Phosphoenolpyruvate + Diphosphate => ATP + Pyruvate + Phosphate; rate law Noncompetitive product inhibition; recombinant; pH 6.3, 25 °C; concentration(Diphosphate) 0.0001 M, Ki(Pyruvate) 0.0226 M, concentration(Phosphoenolpyruvate) 0.0001 M
  Phosphoenolpyruvate + Diphosphate + AMP => ATP + Pyruvate + Phosphate; rate law Steady-state ordered Ping Pong Uni Uni Bi Bi; recombinant; pH 6.3, 25 °C; concentration(AMP) 0 to 0.001 M, concentration(Diphosphate) 0 to 0.001 M, Km(Phosphoenolpyruvate) 2.4e-05 to 3.2e-05 M, Keq 0.73, concentration(Phosphoenolpyruvate) 0 to 0.001 M, Vmax 6.3e-05 ± 6.667e-07 mol s^-1 g^-1, Km(AMP) 4e-06 to 2.3e-05 M, Km(Diphosphate) 6.2e-05 to 0.000126 M
  Phosphate + Pyruvate + ATP => AMP + Diphosphate + Phosphoenolpyruvate; rate law Michaelis-Menten; recombinant; pH 6, 37 °C; Vmax 2.5e-05 mol s^-1 g^-1, Km(Pyruvate) 0.000305 M, concentration(ATP) 0.0021 M, concentration(Pyruvate) 2e-05 to 0.002 M, kcat 10 s^-1, kcat/Km(Pyruvate) 3.3e-08 M^-1 s^-1
  AMP + Phosphoenolpyruvate + Diphosphate => ATP + Phosphate + Pyruvate; rate law Michaelis-Menten; recombinant; pH 8, 37 °C; kcat/Km(Phosphoenolpyruvate) 4e-06 M^-1 s^-1, concentration(Diphosphate) 0.002 M, Km(Phosphoenolpyruvate) 2e-05 M, kcat 80 s^-1, concentration(AMP) 9e-05 M, concentration(Phosphoenolpyruvate) 1e-05 to 0.002 M
  ATP + Phosphate + Pyruvate => Phosphoenolpyruvate + Diphosphate + AMP; rate law Michaelis-Menten; recombinant; pH 6, 37 °C; concentration(Pyruvate) 2e-05 to 0.002 M, Km(ATP) 0.000284 M, Vmax 2.5e-05 mol s^-1 g^-1, concentration(ATP) 0.0021 M, kcat/Km(ATP) 3.5e-08 M^-1 s^-1
  Phosphoenolpyruvate + AMP + Diphosphate => ATP + Pyruvate + Phosphate; rate law Michaelis-Menten; recombinant; pH 7, 37 °C; Km(AMP) 2e-05 M, kcat/Km(AMP) 2.7e-06 M^-1 s^-1, concentration(AMP) 1e-05 to 0.0005 M, kcat 53 s^-1, concentration(Diphosphate) 0.002 M, Vmax 0.0001333 mol s^-1 g^-1, concentration(Phosphoenolpyruvate) 0.001 M
  Diphosphate + Phosphoenolpyruvate + AMP => Phosphate + ATP + Pyruvate; rate law Michaelis-Menten; recombinant; pH 7, 37 °C; Km(Diphosphate) 0.00047 M, concentration(AMP) 9e-05 M, concentration(Phosphoenolpyruvate) 0.001 M, kcat/Km(Diphosphate) 1e-07 M^-1 s^-1, Vmax 0.0001333 mol s^-1 g^-1, concentration(Diphosphate) 0.0001 to 0.004 M, kcat 53 s^-1
  Phosphoenolpyruvate + AMP + Diphosphate => Phosphate + Pyruvate + ATP; rate law Michaelis-Menten; recombinant; pH 6, 37 °C; kcat/Km(AMP) 2.7e-05 M^-1 s^-1, Km(AMP) 2e-06 M, concentration(AMP) 1e-05 to 0.0005 M, kcat 87 s^-1, concentration(Diphosphate) 0.002 M, concentration(Phosphoenolpyruvate) 0.001 M, Vmax 0.000135 ± 3.333e-05 mol s^-1 g^-1
  AMP + Diphosphate + Phosphoenolpyruvate => Pyruvate + ATP + Phosphate; rate law Michaelis-Menten; recombinant; pH 6, 37 °C; concentration(AMP) 9e-05 M, Vmax 0.000135 ± 3.333e-05 mol s^-1 g^-1, concentration(Diphosphate) 0.002 M, kcat/Km(Diphosphate) 5.9e-07 M^-1 s^-1, kcat 87 s^-1, concentration(Diphosphate) 0.0001 to 0.004 M, Km(Diphosphate) 9.1e-05 M
Entamoeba histolytica: pyruvate, phosphate dikinase (EC 2.7.9.1), PPDK (P37213). Source: Kinetic mechanism and metabolic role of pyruvate phosphate dikinase from Entamoeba histolytica (PMID 15485834).
  Phosphoenolpyruvate + Diphosphate + AMP => ATP + Pyruvate + Phosphate; rate law Ping Pong Bi Bi; recombinant; pH 6.3, 25 °C; concentration(Phosphoenolpyruvate) 0 to 0.0006 M, Km(Diphosphate) 6.2e-05 ± 2.3e-05 M, concentration(AMP) 0.0006 M, Vmax 6.3e-05 ± 6.667e-07 mol s^-1 g^-1, concentration(Diphosphate) 0 to 0.001 M, Km(Phosphoenolpyruvate) 3.2e-05 ± 1e-05 M
  Diphosphate + AMP + Phosphoenolpyruvate => ATP + Pyruvate + Phosphate; rate law Sequential ordered Bi Bi; recombinant; pH 6.3, 25 °C; concentration(Phosphoenolpyruvate) 0.0006 M, Vmax 6.3e-05 ± 6.667e-07 mol s^-1 g^-1, Km(AMP) 2.3e-05 ± 1.1e-05 M, concentration(AMP) 0 to 0.0006 M, Km(Diphosphate) 0.000126 ± 3.1e-05 M, concentration(Diphosphate) 0 to 0.001 M
  AMP + Diphosphate + Phosphoenolpyruvate => Phosphate + ATP + Pyruvate; rate law Uncompetitive product inhibition; recombinant; pH 6.3, 25 °C; concentration(Diphosphate) 0.0001 M, Ki(Phosphate) 0.0072 ± 0.0008 M, concentration(Phosphoenolpyruvate) 0 to 0.0006 M, concentration(AMP) 0.0001 M
  Phosphoenolpyruvate + AMP + Diphosphate => Phosphate + ATP + Pyruvate; rate law Noncompetitive product inhibition; recombinant; pH 6.3, 25 °C; concentration(Diphosphate) 0.001 M, Ki(Phosphate) 0.044 ± 0.008 M, concentration(Phosphate) 0 to 0.04 M, Km(AMP) 4e-06 to 2.3e-05 M, concentration(AMP) 0 to 0.0006 M, concentration(Phosphoenolpyruvate) 0.0006 M, Vmax 6.3e-05 ± 6.667e-07 mol s^-1 g^-1, Ki(Phosphate) 0.088 ± 0.015 M
  Phosphoenolpyruvate + Diphosphate + AMP => ATP + Phosphate + Pyruvate; rate law Noncompetitive product inhibition; recombinant; pH 6.3, 25 °C; concentration(AMP) 0.0001 M, Ki(ATP) 0.017 ± 0.008 M, Ki(ATP) 0.00014 ± 1e-05 M, concentration(Diphosphate) 0.0001 M
  Diphosphate + AMP + Phosphoenolpyruvate => ATP + Pyruvate + Phosphate; rate law Noncompetitive product inhibition; recombinant; pH 6.3, 25 °C; Ki(ATP) 0.00045 M, concentration(Phosphoenolpyruvate) 0.0001 M, concentration(Diphosphate) 0.0001 M
  Phosphoenolpyruvate + Diphosphate + AMP => Pyruvate + ATP + Phosphate; rate law Noncompetitive product inhibition; recombinant; pH 6.3, 25 °C; concentration(AMP) 0.0001 M, Ki(ATP) 0.0051 ± 0.001 M, concentration(Phosphoenolpyruvate) 0.0001 M, Ki(ATP) 0.015 ± 0.003 M
  Diphosphate + AMP + Phosphoenolpyruvate => Phosphate + Pyruvate + ATP; rate law Noncompetitive product inhibition; recombinant; pH 6.3, 25 °C; Ki(Pyruvate) 0.0023 ± 0.0005 M, Ki(Pyruvate) 0.0004 ± 0.0001 M, concentration(AMP) 0.0001 M, concentration(Phosphoenolpyruvate) 0.0001 M
Entamoeba histolytica: pyruvate, phosphate dikinase (EC 2.7.9.1), PPDK (P37213). Source: Glycolysis in Entamoeba histolytica (PMID 15794763).
  Phosphate + ATP + Pyruvate => Phosphoenolpyruvate + AMP + Diphosphate; rate law Michaelis-Menten; recombinant; pH 7, 37 °C; Vmax 3.833e-05 mol s^-1 g^-1, concentration(Pyruvate) 2e-05 to 0.002 M, Km(Pyruvate) 6.8e-05 M, concentration(ATP) 0.0021 M, kcat 15 s^-1, kcat/Km(Pyruvate) 2.2e-07 M^-1 s^-1
  Diphosphate + Phosphoenolpyruvate + AMP => Pyruvate + Phosphate + ATP; rate law Michaelis-Menten; recombinant; pH 7, 37 °C; kcat/Km(Phosphoenolpyruvate) 2.2e-06 M^-1 s^-1, concentration(Diphosphate) 0.002 M, Km(Phosphoenolpyruvate) 2.4e-05 M, kcat 53 s^-1, concentration(Phosphoenolpyruvate) 1e-05 to 0.002 M, concentration(AMP) 9e-05 M, Vmax 0.0001333 mol s^-1 g^-1
  Phosphoenolpyruvate + AMP + Diphosphate => ATP + Pyruvate + Phosphate; rate law Michaelis-Menten; recombinant; pH 6, 37 °C; kcat/Km(Phosphoenolpyruvate) 1.8e-06 M^-1 s^-1, Vmax 0.000135 ± 3.333e-05 mol s^-1 g^-1, concentration(Phosphoenolpyruvate) 1e-05 to 0.002 M, Km(Phosphoenolpyruvate) 3e-05 M, kcat 87 s^-1, concentration(AMP) 9e-05 M, concentration(Diphosphate) 0.002 M
  Phosphoenolpyruvate + AMP + Diphosphate => Phosphate + Pyruvate + ATP; rate law Michaelis-Menten; recombinant; pH 8, 37 °C; kcat/Km(AMP) 1.6e-05 M^-1 s^-1, Km(AMP) 5e-06 M, concentration(AMP) 1e-05 to 0.0005 M, kcat 4 s^-1, concentration(Phosphoenolpyruvate) 9e-05 M, concentration(Diphosphate) 0.002 M
  AMP + Diphosphate + Phosphoenolpyruvate => Pyruvate + Phosphate + ATP; rate law Michaelis-Menten; recombinant; pH 8, 37 °C; concentration(AMP) 9e-05 M, kcat 4 s^-1, kcat/Km(Diphosphate) 8e-07 M^-1 s^-1, concentration(Phosphoenolpyruvate) 0.002 M, Km(Diphosphate) 0.0001 M, concentration(Diphosphate) 0.0001 to 0.004 M
Flaveria bidentis: pyruvate, phosphate dikinase (EC 2.7.9.1), Q39735. Source: Identification of the amino acid residues responsible for cold tolerance in Flaveria brownii pyruvate,orthophosphate dikinase (PMID 9038349).
  Pyruvate + Phosphate + ATP => Diphosphate + AMP + Phosphoenolpyruvate; tissue leaf; Km(ATP) 2.5e-05 M, Km(Pyruvate) 7.3e-05 M, Km(Phosphate) 0.000118 M
  ATP + Pyruvate + Phosphate => Diphosphate + AMP + Phosphoenolpyruvate; tissue leaf; recombinant; Km(Pyruvate) 5.9e-05 M, Km(ATP) 4.9e-05 M, Km(Phosphate) 0.000138 M
Flaveria brownii: pyruvate, phosphate dikinase (EC 2.7.9.1), PPDK (Q39734). Source: Identification of the amino acid residues responsible for cold tolerance in Flaveria brownii pyruvate,orthophosphate dikinase (PMID 9038349).
  Pyruvate + Phosphate + ATP => Phosphoenolpyruvate + AMP + Diphosphate; tissue leaf; Km(ATP) 8.8e-05 M, Km(Phosphate) 0.000341 M, Km(Pyruvate) 6.7e-05 M
  Phosphate + Pyruvate + ATP => AMP + Phosphoenolpyruvate + Diphosphate; tissue leaf; recombinant; Km(Pyruvate) 3.2e-05 M, Km(Phosphate) 0.000256 M, Km(ATP) 5e-05 M
Miscanthus x giganteus: pyruvate, phosphate dikinase (EC 2.7.9.1), C4ppdk1 (Q7XJK1). Source: Cool C4 photosynthesis: pyruvate Pi dikinase expression and activity corresponds to the exceptional cold tolerance of carbon assimilation in Miscanthus x giganteus (PMID 18539777).
  ATP + Pyruvate + Phosphate => AMP + Phosphoenolpyruvate + Diphosphate
  ATP + Phosphate + Pyruvate => Phosphoenolpyruvate + Diphosphate + AMP
  Pyruvate + Phosphate + ATP => Phosphoenolpyruvate + AMP + Diphosphate; tissue leaf
  ATP + Pyruvate + Phosphate => Phosphoenolpyruvate + AMP + Diphosphate; tissue leaf
  Phosphate + ATP + Pyruvate => AMP + Phosphoenolpyruvate + Diphosphate; tissue leaf
  ATP + Phosphate + Pyruvate => Phosphoenolpyruvate + AMP + Diphosphate; tissue leaf
  Phosphate + Pyruvate + ATP => AMP + Phosphoenolpyruvate + Diphosphate; tissue leaf
Saccharum hybrid: pyruvate, phosphate dikinase (EC 2.7.9.1). Source: A new enzyme for the interconversion of pyruvate and phosphopyruvate and its role in the C4 dicarboxylic acid pathway of photosynthesis (PMID 4305612).
  Pyruvate + ATP + Phosphate => Diphosphate + Phosphoenolpyruvate + AMP; tissue leaf; cofactor Mg2+; rate law Michaelis-Menten; pH 8.3, 30 °C; concentration(ATP) 0.0075 M, concentration(Phosphate) 0.0025 M, Km(Pyruvate) 0.00011 M, concentration(Pyruvate) 0 to 0.015 M, concentration(Mg2+) 0.015 M
  Phosphate + Pyruvate + ATP => AMP + Phosphoenolpyruvate + Diphosphate; tissue leaf; cofactor Mg2+; rate law Michaelis-Menten; pH 8.3, 30 °C; concentration(ATP) 0 to 0.0075 M, concentration(Mg2+) 0.015 M, concentration(Phosphate) 0.0025 M, concentration(Pyruvate) 0.015 M, Km(ATP) 9e-05 M
  Pyruvate + ATP + Phosphate => Phosphoenolpyruvate + Diphosphate + AMP; tissue leaf; cofactor Mg2+; rate law Michaelis-Menten; pH 8.3, 30 °C; Km(Phosphate) 0.0005 M, concentration(Phosphate) 0 to 0.0025 M, concentration(Mg2+) 0.015 M, concentration(Pyruvate) 0.015 M, concentration(ATP) 0.0075 M
Saccharum hybrid: pyruvate, phosphate dikinase (EC 2.7.9.1). Source: Properties and mechanism of action of pyruvate, phosphate dikinase from leaves (PMID 5810041).
  Phosphoenolpyruvate + Diphosphate + AMP => Pyruvate + ATP + Phosphate; tissue leaf; cofactor Mg2+; rate law Michaelis-Menten; pH 8.3, 30 °C; concentration(Phosphoenolpyruvate) 0 to 0.00125 M, concentration(Diphosphate) 0.0005 M, concentration(AMP) 0.0005 M, concentration(Mg2+) 0.005 M, Km(Phosphoenolpyruvate) 0.00011 M
  AMP + Diphosphate + Phosphoenolpyruvate => ATP + Pyruvate + Phosphate; tissue leaf; cofactor Mg2+; pH 8.3, 30 °C; concentration(AMP) 0.0005 M, concentration(Mg2+) 0.005 M, Km(Diphosphate) 4e-05 M, concentration(Diphosphate) 0.0002 to 0.0025 M, concentration(Phosphoenolpyruvate) 0.00125 M
Triticum aestivum: pyruvate, phosphate dikinase (EC 2.7.9.1), Q7XYB5. Source: Pyruvate orthophosphate dikinase from the immature grains of cereal grasses (PMID 16662187).
  Phosphate + ATP + Pyruvate => Diphosphate + AMP + Phosphoenolpyruvate; tissue grain; cofactor NH4+, Mg2+; pH 8, 22 °C; Km(Phosphate) 0.00067 M, Km(ATP) 2.4e-05 M, concentration(Phosphate) 0 to 0.004 M, Km(Pyruvate) 2.4e-05 M, concentration(ATP) 0 to 0.001 M, concentration(Mg2+) 0.01 M, concentration(Pyruvate) 0 to 0.0005 M, concentration(NH4+) 0.01 M
  Phosphoenolpyruvate + Diphosphate + AMP => Pyruvate + ATP + Phosphate; tissue grain; cofactor NH4+, Mg2+; pH 7, 22 °C; concentration(NH4+) 0.05 M, Km(AMP) 1e-05 M, concentration(Mg2+) 0.005 M, Km(Phosphoenolpyruvate) 2.5e-05 M, concentration(Diphosphate) 0 to 0.001 M, Km(Diphosphate) 3e-05 M, concentration(Phosphoenolpyruvate) 0 to 0.001 M, concentration(AMP) 0 to 0.0005 M
Zea mays: pyruvate, phosphate dikinase (EC 2.7.9.1), PPDK1 (P11155). Source: Cold lability of pyruvate, orthophosphate dikinase in the maize leaf (PMID 16660615).
  AMP + Phosphoenolpyruvate + Diphosphate => Phosphate + ATP + Pyruvate; tissue leaf; cofactor Mg2+
Zea mays: pyruvate, phosphate dikinase (EC 2.7.9.1), PPDK1 (P11155). Source: Cool C4 photosynthesis: pyruvate Pi dikinase expression and activity corresponds to the exceptional cold tolerance of carbon assimilation in Miscanthus x giganteus (PMID 18539777).
  Phosphate + ATP + Pyruvate => Phosphoenolpyruvate + AMP + Diphosphate; tissue leaf
  Pyruvate + ATP + Phosphate => AMP + Phosphoenolpyruvate + Diphosphate
  Pyruvate + ATP + Phosphate => Diphosphate + AMP + Phosphoenolpyruvate
  ATP + Phosphate + Pyruvate => AMP + Phosphoenolpyruvate + Diphosphate; tissue leaf
  ATP + Pyruvate + Phosphate => AMP + Diphosphate + Phosphoenolpyruvate; tissue leaf
  ATP + Pyruvate + Phosphate => Phosphoenolpyruvate + Diphosphate + AMP; tissue leaf
  ATP + Pyruvate + Phosphate => AMP + Phosphoenolpyruvate + Diphosphate; tissue leaf
  ATP + Phosphate + Pyruvate => Diphosphate + AMP + Phosphoenolpyruvate; tissue leaf
Zea mays: pyruvate, phosphate dikinase (EC 2.7.9.1), PPDK1 (P11155). Source: Functional evolution of C(4) pyruvate, orthophosphate dikinase (PMID 21414960).
  Pyruvate + Phosphate + ATP => Phosphoenolpyruvate + Diphosphate + AMP; cofactor Mg2+; recombinant; 30 °C; Km(Pyruvate) 0.000178 M, concentration(Phosphate) 0.0025 M, concentration(ATP) 0.001 M, concentration(Mg2+) 0.008 M, concentration(unknown compound) 2.5e-05 mg/ml
  AMP + Diphosphate + Phosphoenolpyruvate => ATP + Pyruvate + Phosphate; cofactor Mg2+; recombinant; 30 °C; concentration(Diphosphate) 0.001 M, concentration(Mg2+) 0.006 M, concentration(unknown compound) 2.5e-05 mg/ml, Km(Phosphoenolpyruvate) 0.000194 M, concentration(AMP) 0.0005 M
Zea mays: pyruvate, phosphate dikinase (EC 2.7.9.1), PPDK1 (P11155). Source: Properties and reaction mechanism of C4 leaf pyruvate,Pi dikinase (PMID 2988448).
  Diphosphate + Phosphoenolpyruvate + AMP => Phosphate + ATP + Pyruvate; tissue leaf; activated by K+; cofactor Mg2+; rate law Activation; pH 7.4, 25 °C; concentration(Diphosphate) 0.001 M, Activation constant(K+) 0.01 M, concentration(Mg2+) 0.006 M, concentration(Phosphoenolpyruvate) 0.001 M, concentration(AMP) 0.0005 M
  Phosphoenolpyruvate + AMP + Diphosphate => Pyruvate + Phosphate + ATP; tissue leaf; activated by NH4+; cofactor Mg2+; rate law Activation; pH 7.4, 25 °C; concentration(Mg2+) 0.006 M, Activation constant(NH4+) 0.002 M, concentration(AMP) 0.0005 M, concentration(Phosphoenolpyruvate) 0.001 M, concentration(Diphosphate) 0.001 M
  Phosphate + ATP + Pyruvate => AMP + Phosphoenolpyruvate + Diphosphate; tissue leaf; activated by K+; cofactor Mg2+; rate law Activation; pH 7.4, 25 °C; concentration(Mg2+) 0.008 M, concentration(ATP) 0.001 M, concentration(Pyruvate) 0.002 M, Activation constant(K+) 0.008 M, concentration(Phosphate) 0.0025 M
  ATP + Pyruvate + Phosphate => Phosphoenolpyruvate + AMP + Diphosphate; tissue leaf; activated by NH4+; cofactor Mg2+; rate law Activation; pH 7.4, 25 °C; concentration(ATP) 0.001 M, Activation constant(NH4+) 0.00025 M, concentration(Mg2+) 0.008 M, concentration(Pyruvate) 0.002 M, concentration(Phosphate) 0.0025 M
  Pyruvate + Phosphate + ATP => Phosphoenolpyruvate + AMP + Diphosphate; tissue leaf; activated by K+; cofactor Mg2+; rate law Activation; pH 8.1, 25 °C; Activation constant(K+) 0.01 M, concentration(Mg2+) 0.008 M, concentration(Pyruvate) 0.002 M, concentration(Phosphate) 0.0025 M, concentration(ATP) 0.001 M
  Pyruvate + ATP + Phosphate => Diphosphate + AMP + Phosphoenolpyruvate; tissue leaf; activated by NH4+; cofactor Mg2+; rate law Activation; pH 8.1, 25 °C; concentration(Pyruvate) 0.002 M, Activation constant(NH4+) 0.00038 M, concentration(Phosphate) 0.0025 M, concentration(Mg2+) 0.008 M, concentration(ATP) 0.001 M
  Phosphate + Pyruvate + ATP => Phosphoenolpyruvate + AMP + Diphosphate; tissue leaf; cofactor Mg2+; rate law Noncompetitive product inhibition; pH 8.1, 25 °C; concentration(ATP) 0.001 M, Ki(Diphosphate) 0.00032 M, concentration(Phosphate) 0.0002 to 0.002 M, concentration(Pyruvate) 0.002 M, concentration(Mg2+) 0.008 M, concentration(Diphosphate) 0 to 0.0005 M
  Phosphate + Pyruvate + ATP => Phosphoenolpyruvate + AMP + Diphosphate; tissue leaf; cofactor Mg2+; rate law Noncompetitive product inhibition; pH 8.1, 25 °C; concentration(Phosphate) 0.0025 M, concentration(AMP) 0 to 0.0005 M, concentration(Pyruvate) 0.002 M, concentration(Mg2+) 0.008 M, concentration(ATP) 6e-05 to 0.00025 M, Ki(AMP) 0.00013 M
  ATP + Phosphate + Pyruvate => AMP + Diphosphate + Phosphoenolpyruvate; tissue leaf; cofactor Mg2+; rate law Competitive product inhibition; pH 8.1, 25 °C; concentration(Phosphate) 0.0005 M, concentration(Pyruvate) 0.0002 to 0.001 M, concentration(Mg2+) 0.008 M, concentration(ATP) 0.0004 M, concentration(Phosphoenolpyruvate) 0 to 0.001 M, Ki(Phosphoenolpyruvate) 0.00015 M
  AMP + Phosphoenolpyruvate + Diphosphate => ATP + Pyruvate + Phosphate; tissue leaf; cofactor Mg2+; rate law Michaelis-Menten; pH 7.4, 25 °C; concentration(AMP) 0.0005 M, concentration(Phosphoenolpyruvate) 0.001 M, Km(Diphosphate) 4.6e-05 M, concentration(Mg2+) 0.006 M, concentration(Diphosphate) 2e-05 to 0.00011 M
  AMP + Diphosphate + Phosphoenolpyruvate => Pyruvate + Phosphate + ATP; tissue leaf; cofactor Mg2+; rate law Michaelis-Menten; concentration(AMP) 2e-07 to 2e-06 M, Km(AMP) 8.5e-07 M, concentration(Mg2+) 0.006 M, concentration(Phosphoenolpyruvate) 0.001 M, concentration(Diphosphate) 0.0005 M
  Phosphoenolpyruvate + Diphosphate + AMP => Phosphate + ATP + Pyruvate; tissue leaf; cofactor Mg2+; rate law Michaelis-Menten; Km(AMP) 1.1e-06 M, concentration(AMP) 0 to 0.0005 M, concentration(Diphosphate) 0.0005 M, concentration(Mg2+) 0.006 M, concentration(Phosphoenolpyruvate) 0.001 M
  AMP + Phosphoenolpyruvate + Diphosphate => Pyruvate + Phosphate + ATP; tissue leaf; cofactor Mg2+; rate law Michaelis-Menten; Km(Phosphoenolpyruvate) 0.00016 M, concentration(Mg2+) 0.006 M, concentration(AMP) 0.0005 M, concentration(Diphosphate) 0.001 M, concentration(Phosphoenolpyruvate) 2.5e-05 to 0.001 M
  ATP + Pyruvate + Phosphate => Phosphoenolpyruvate + AMP + Diphosphate; tissue leaf; cofactor Mg2+; rate law Michaelis-Menten; concentration(Pyruvate) 0.002 M, concentration(ATP) 0.001 M, Km(Phosphate) 0.00056 M, concentration(Phosphate) 0 to 0.0025 M, concentration(Mg2+) 0.008 M
  ATP + Phosphate + Pyruvate => AMP + Phosphoenolpyruvate + Diphosphate; tissue leaf; cofactor Mg2+; rate law Michaelis-Menten; concentration(Mg2+) 0.008 M, Km(Phosphate) 0.00038 M, concentration(Pyruvate) 0.002 M, concentration(Phosphate) 0.0002 to 0.002 M, concentration(ATP) 0.001 M
  ATP + Pyruvate + Phosphate => Phosphoenolpyruvate + AMP + Diphosphate; tissue leaf; cofactor Mg2+; rate law Michaelis-Menten; concentration(ATP) 0 to 0.001 M, concentration(Phosphate) 0.0025 M, concentration(Mg2+) 0.008 M, Km(ATP) 4.8e-05 M, concentration(Pyruvate) 0.002 M
  Phosphate + ATP + Pyruvate => Phosphoenolpyruvate + Diphosphate + AMP; tissue leaf; cofactor Mg2+; rate law Michaelis-Menten; concentration(ATP) 3e-05 to 0.0002 M, concentration(Phosphate) 0.0025 M, concentration(Pyruvate) 0.002 M, Km(ATP) 3.2e-05 M, concentration(Mg2+) 0.008 M
  Phosphate + Pyruvate + ATP => Phosphoenolpyruvate + AMP + Diphosphate; tissue leaf; cofactor Mg2+; rate law Michaelis-Menten; Km(Pyruvate) 9.2e-05 M, concentration(Phosphate) 0.0025 M, concentration(Pyruvate) 0 to 0.002 M, concentration(ATP) 0.001 M, concentration(Mg2+) 0.008 M
  Pyruvate + Phosphate + ATP => Phosphoenolpyruvate + Diphosphate + AMP; tissue leaf; cofactor Mg2+; rate law Michaelis-Menten; Km(Pyruvate) 8.2e-05 M, concentration(ATP) 0.001 M, concentration(Mg2+) 0.008 M, concentration(Pyruvate) 5e-05 to 0.001 M, concentration(Phosphate) 0.0025 M
Zea mays: pyruvate, phosphate dikinase (EC 2.7.9.1), PPDK1 (P11155). Source: Purification, molecular, and catalytic properties of pyruvate phosphate dikinase from the maize leaf (PMID 4719122).
  ATP + Phosphate + Pyruvate => Phosphoenolpyruvate + Diphosphate + AMP; tissue leaf; activated by NH4+; rate law Activation; pH 7.5, 22 °C; concentration(ATP) 0.00125 M, concentration(Phosphate) 0.0025 M, concentration(unknown compound) 0.004 mg/ml, concentration(NH4+) 0 to 0.02 M, Activation constant(NH4+) 0.00025 M, concentration(Pyruvate) 0.00125 M
  AMP + Diphosphate + Phosphoenolpyruvate => ATP + Phosphate + Pyruvate; tissue leaf; activated by NH4+; rate law Activation; pH 7.5, 22 °C; concentration(AMP) 0.0005 M, concentration(NH4+) 0 to 0.05 M, concentration(Phosphoenolpyruvate) 0.00125 M, Activation constant(NH4+) 0.005 M, concentration(Diphosphate) 0.0005 M, concentration(unknown compound) 0.004 mg/ml
  Phosphate + Pyruvate + ATP => AMP + Phosphoenolpyruvate + Diphosphate; tissue leaf; activated by NH4+
  Pyruvate + ATP + Phosphate => AMP + Phosphoenolpyruvate + Diphosphate; tissue leaf; activated by NH4+; rate law Michaelis-Menten; pH 7.5, 22 °C; concentration(Phosphate) 0.015 M, Vmax 0.0001127 mol s^-1 g^-1, concentration(Pyruvate) 2.5e-05 to 0.00125 M, concentration(unknown compound) 0.002 to 0.006 mg/ml, kcat 43.67 s^-1, concentration(ATP) 0.00125 M, Km(Pyruvate) 0.00025 M, concentration(NH4+) 0.025 M
  Pyruvate + Phosphate + ATP => AMP + Phosphoenolpyruvate + Diphosphate; tissue leaf; activated by NH4+; rate law Michaelis-Menten; pH 7.5, 22 °C; Vmax 0.0001127 mol s^-1 g^-1, concentration(unknown compound) 0.002 to 0.006 mg/ml, concentration(Pyruvate) 0.0025 M, kcat 43.67 s^-1, concentration(ATP) 1e-05 to 0.0001 M, Km(ATP) 1.5e-05 M, concentration(NH4+) 0.025 M, concentration(Phosphate) 0.015 M
  ATP + Pyruvate + Phosphate => AMP + Diphosphate + Phosphoenolpyruvate; tissue leaf; activated by NH4+; rate law Michaelis-Menten; pH 7.5, 22 °C; Km(Phosphate) 0.0015 M, concentration(unknown compound) 0.002 to 0.006 mg/ml, concentration(ATP) 0.00125 M, Vmax 0.0001127 mol s^-1 g^-1, kcat 43.67 s^-1, concentration(NH4+) 0.025 M, concentration(Pyruvate) 0.0025 M, concentration(Phosphate) 0.0002 to 0.004 M
  Phosphoenolpyruvate + Diphosphate + AMP => ATP + Pyruvate + Phosphate; tissue leaf; activated by NH4+; rate law Michaelis-Menten; pH 7.5, 22 °C; concentration(NH4+) 0.05 M, kcat 40.33 s^-1, Vmax 0.0001043 mol s^-1 g^-1, concentration(Phosphoenolpyruvate) 2e-05 to 0.00025 M, concentration(unknown compound) 0.002 to 0.006 mg/ml, Km(Phosphoenolpyruvate) 0.00014 M, concentration(Diphosphate) 0.001 M, concentration(AMP) 0.001 M
  AMP + Diphosphate + Phosphoenolpyruvate => ATP + Phosphate + Pyruvate; tissue leaf; activated by NH4+; rate law Michaelis-Menten; pH 7.5, 22 °C; kcat 40.33 s^-1, Vmax 0.0001043 mol s^-1 g^-1, concentration(NH4+) 0.05 M, concentration(unknown compound) 0.002 to 0.006 mg/ml, Km(AMP) 0 to 1e-05 M, concentration(Diphosphate) 0.001 M, concentration(Phosphoenolpyruvate) 0.00125 M
  AMP + Phosphoenolpyruvate + Diphosphate => ATP + Pyruvate + Phosphate; tissue leaf; activated by NH4+; rate law Michaelis-Menten; pH 7.5, 22 °C; Vmax 0.0001043 mol s^-1 g^-1, concentration(Diphosphate) 1e-05 to 0.0001 M, Km(Diphosphate) 4e-05 M, concentration(Phosphoenolpyruvate) 0.00125 M, concentration(unknown compound) 0.002 to 0.006 mg/ml, kcat 40.33 s^-1, concentration(NH4+) 0.05 M, concentration(AMP) 0.001 M
Zea mays: pyruvate, phosphate dikinase (EC 2.7.9.1), PPDK1 (P11155). Source: Identification of the amino acid residues responsible for cold tolerance in Flaveria brownii pyruvate,orthophosphate dikinase (PMID 9038349).
  ATP + Phosphate + Pyruvate => Phosphoenolpyruvate + Diphosphate + AMP; tissue leaf; Km(Pyruvate) 0.000158 M, Km(Phosphate) 0.000408 M, Km(ATP) 9.5e-05 M
  Pyruvate + ATP + Phosphate => Diphosphate + AMP + Phosphoenolpyruvate; tissue leaf; recombinant; Km(ATP) 4.7e-05 M, Km(Pyruvate) 6.5e-05 M, Km(Phosphate) 0.000134 M